Subunit: MPDZ
Organism: Homo sapiens

Complexes listed under this subunit:
MPDZ x3 [PDB; PDB:2o2t, PDB:2opg, PDB:2fne, PDB:2iwp, PDB:2iwo]